Enzyme class EC 4.1.1.-: Lyases > Carbon-carbon lyases > Carboxy-lyases

Members:

- EC 4.1.1.1: pyruvate decarboxylase. a 2-oxocarboxylate + H(+) = an aldehyde + CO2
- EC 4.1.1.2: oxalate decarboxylase. oxalate + H(+) = formate + CO2
- EC 4.1.1.3: Transferred entry: 4.1.1.112 (oxaloacetate decarboxylase) and 7.2.4.2 (oxaloacetate decarboxylase (Na(+) extruding))
- EC 4.1.1.4: acetoacetate decarboxylase. acetoacetate + H(+) = acetone + CO2
- EC 4.1.1.5: acetolactate decarboxylase. (2S)-2-acetolactate + H(+) = (R)-acetoin + CO2
- EC 4.1.1.6: cis-aconitate decarboxylase. cis-aconitate + H(+) = itaconate + CO2
- EC 4.1.1.7: benzoylformate decarboxylase. phenylglyoxylate + H(+) = benzaldehyde + CO2
- EC 4.1.1.8: oxalyl-CoA decarboxylase. oxalyl-CoA + H(+) = formyl-CoA + CO2
- EC 4.1.1.9: malonyl-CoA decarboxylase. malonyl-CoA + H(+) = acetyl-CoA + CO2
- EC 4.1.1.10: Transferred entry: 4.1.1.12 (aspartate 4-decarboxylase)
- EC 4.1.1.11: aspartate 1-decarboxylase. L-aspartate + H(+) = beta-alanine + CO2
- EC 4.1.1.12: aspartate 4-decarboxylase. L-aspartate + H(+) = L-alanine + CO2
- EC 4.1.1.13: Deleted entry
- EC 4.1.1.14: valine decarboxylase. L-valine + H(+) = 2-methylpropan-1-amine + CO2
- EC 4.1.1.15: glutamate decarboxylase. L-glutamate + H(+) = 4-aminobutanoate + CO2
- EC 4.1.1.16: hydroxyglutamate decarboxylase. 3-hydroxy-L-glutamate + H(+) = 4-amino-3-hydroxybutanoate + CO2
- EC 4.1.1.17: ornithine decarboxylase. L-ornithine + H(+) = putrescine + CO2
- EC 4.1.1.18: lysine decarboxylase. L-lysine + H(+) = cadaverine + CO2
- EC 4.1.1.19: arginine decarboxylase. L-arginine + H(+) = agmatine + CO2
- EC 4.1.1.20: diaminopimelate decarboxylase. meso-2,6-diaminopimelate + H(+) = L-lysine + CO2
- EC 4.1.1.21: phosphoribosylaminoimidazole carboxylase. 5-amino-1-(5-phospho-D-ribosyl)imidazole-4-carboxylate + H(+) = 5-amino-1-(5-phospho-beta-D-ribosyl)imidazole + CO2
- EC 4.1.1.22: histidine decarboxylase. L-histidine + H(+) = histamine + CO2
- EC 4.1.1.23: orotidine-5'-phosphate decarboxylase. orotidine 5'-phosphate + H(+) = UMP + CO2
- EC 4.1.1.24: aminobenzoate decarboxylase. (1) 4-aminobenzoate + H(+) = aniline + CO2. (2) anthranilate + H(+) = aniline + CO2
- EC 4.1.1.25: tyrosine decarboxylase. L-tyrosine + H(+) = tyramine + CO2
- EC 4.1.1.26: Transferred entry: 4.1.1.28 (aromatic-L-amino-acid decarboxylase)
- EC 4.1.1.27: Transferred entry: 4.1.1.28 (aromatic-L-amino-acid decarboxylase)
- EC 4.1.1.28: aromatic-L-amino-acid decarboxylase. (1) L-dopa + H(+) = dopamine + CO2. (2) 5-hydroxy-L-tryptophan + H(+) = serotonin + CO2
- EC 4.1.1.29: sulfinoalanine decarboxylase. 3-sulfino-L-alanine + H(+) = hypotaurine + CO2
- EC 4.1.1.30: pantothenoylcysteine decarboxylase. N-[(R)-pantothenoyl]-L-cysteine + H(+) = (R)-pantetheine + CO2
- EC 4.1.1.31: phosphoenolpyruvate carboxylase. oxaloacetate + phosphate = phosphoenolpyruvate + hydrogencarbonate
- EC 4.1.1.32: phosphoenolpyruvate carboxykinase (GTP). oxaloacetate + GTP = phosphoenolpyruvate + GDP + CO2
- EC 4.1.1.33: diphosphomevalonate decarboxylase. (R)-5-diphosphomevalonate + ATP = isopentenyl diphosphate + ADP + CO2 + phosphate
- EC 4.1.1.34: dehydro-L-gulonate decarboxylase. 3-dehydro-L-gulonate + H(+) = L-xylulose + CO2
- EC 4.1.1.35: UDP-glucuronate decarboxylase. UDP-alpha-D-glucuronate + H(+) = UDP-alpha-D-xylose + CO2
- EC 4.1.1.36: phosphopantothenoylcysteine decarboxylase. N-[(R)-4-phosphopantothenoyl]-L-cysteine + H(+) = (R)-4'-phosphopantetheine + CO2
- EC 4.1.1.37: uroporphyrinogen decarboxylase. uroporphyrinogen III + 4 H(+) = coproporphyrinogen III + 4 CO2
- EC 4.1.1.38: phosphoenolpyruvate carboxykinase (diphosphate). oxaloacetate + diphosphate = phosphoenolpyruvate + CO2 + phosphate
- EC 4.1.1.39: ribulose-bisphosphate carboxylase. 2 (2R)-3-phosphoglycerate + 2 H(+) = D-ribulose 1,5-bisphosphate + CO2 + H2O
- EC 4.1.1.40: hydroxypyruvate decarboxylase. 3-hydroxypyruvate + H(+) = glycolaldehyde + CO2
- EC 4.1.1.41: Transferred entry: 7.2.4.3 ((S)-methylmalonyl-CoA decarboxylase (sodium-transporting))
- EC 4.1.1.42: carnitine decarboxylase. carnitine + H(+) = 2-methylcholine + CO2
- EC 4.1.1.43: phenylpyruvate decarboxylase. 3-phenylpyruvate + H(+) = 2-phenylacetaldehyde + CO2
- EC 4.1.1.44: 4-carboxymuconolactone decarboxylase. (R)-2-(carboxymethyl)-5-oxo-2,5-dihydro-2-furoate + H(+) = (4,5-dihydro-5-oxofuran-2-yl)-acetate + CO2
- EC 4.1.1.45: aminocarboxymuconate-semialdehyde decarboxylase. (2Z,4Z)-2-amino-3-carboxymuconate 6-semialdehyde + H(+) = 2-aminomuconate 6-semialdehyde + CO2
- EC 4.1.1.46: o-pyrocatechuate decarboxylase. 2,3-dihydroxybenzoate + H(+) = catechol + CO2
- EC 4.1.1.47: tartronate-semialdehyde synthase. 2 glyoxylate + H(+) = 2-hydroxy-3-oxopropanoate + CO2
- EC 4.1.1.48: indole-3-glycerol-phosphate synthase. 1-(2-carboxyphenylamino)-1-deoxy-D-ribulose 5-phosphate + H(+) = (1S,2R)-1-C-(indol-3-yl)glycerol 3-phosphate + CO2 + H2O
- EC 4.1.1.49: phosphoenolpyruvate carboxykinase (ATP). oxaloacetate + ATP = phosphoenolpyruvate + ADP + CO2
- EC 4.1.1.50: adenosylmethionine decarboxylase. S-adenosyl-L-methionine + H(+) = S-adenosyl 3-(methylsulfanyl)propylamine + CO2
- EC 4.1.1.51: 3-hydroxy-2-methylpyridine-4,5-dicarboxylate 4-decarboxylase. 5-hydroxy-6-methylpyridine-3,4-dicarboxylate + H(+) = 3-hydroxy-2-methylpyridine-5-carboxylate + CO2
- EC 4.1.1.52: 6-methylsalicylate decarboxylase. 6-methylsalicylate + H(+) = 3-methylphenol + CO2
- EC 4.1.1.53: phenylalanine decarboxylase. L-phenylalanine + H(+) = 2-phenylethylamine + CO2
- EC 4.1.1.54: dihydroxyfumarate decarboxylase. dihydroxyfumarate + H(+) = 2-hydroxy-3-oxopropanoate + CO2
- EC 4.1.1.55: 4,5-dihydroxyphthalate decarboxylase. 4,5-dihydroxyphthalate + H(+) = 3,4-dihydroxybenzoate + CO2
- EC 4.1.1.56: 3-oxolaurate decarboxylase. 3-oxododecanoate + H(+) = 2-undecanone + CO2
- EC 4.1.1.57: methionine decarboxylase. L-methionine + H(+) = 3-(methylsulfanyl)propanamine + CO2
- EC 4.1.1.58: orsellinate decarboxylase. orsellinate + H(+) = orcinol + CO2
- EC 4.1.1.59: gallate decarboxylase. 3,4,5-trihydroxybenzoate + H(+) = 1,2,3-trihydroxybenzene + CO2
- EC 4.1.1.60: stipitatonate decarboxylase. stipitatonate + H2O = stipitatate + CO2
- EC 4.1.1.61: 4-hydroxybenzoate decarboxylase. 4-hydroxybenzoate + H(+) = phenol + CO2
- EC 4.1.1.62: gentisate decarboxylase. 2,5-dihydroxybenzoate + H(+) = hydroquinone + CO2
- EC 4.1.1.63: protocatechuate decarboxylase. 3,4-dihydroxybenzoate + H(+) = catechol + CO2
- EC 4.1.1.64: 2,2-dialkylglycine decarboxylase (pyruvate). 2,2-dialkylglycine + pyruvate + H(+) = dialkyl ketone + L-alanine + CO2
- EC 4.1.1.65: phosphatidylserine decarboxylase. a 1,2-diacyl-sn-glycero-3-phospho-L-serine + H(+) = a 1,2-diacyl-sn-glycero-3-phosphoethanolamine + CO2
- EC 4.1.1.66: uracil-5-carboxylate decarboxylase. uracil 5-carboxylate + H(+) = uracil + CO2
- EC 4.1.1.67: UDP-galacturonate decarboxylase. UDP-alpha-D-galacturonate + H(+) = UDP-beta-L-arabinopyranose + CO2
- EC 4.1.1.68: 5-oxopent-3-ene-1,2,5-tricarboxylate decarboxylase. (3E,5R)-5-carboxy-2-oxohept-3-enedioate + H(+) = (4Z)-2-oxohept-4-enedioate + CO2
- EC 4.1.1.69: 3,4-dihydroxyphthalate decarboxylase. 3,4-dihydroxyphthalate + H(+) = 3,4-dihydroxybenzoate + CO2
- EC 4.1.1.70: Transferred entry: 7.2.4.5 (glutaconyl-CoA decarboxylase)
- EC 4.1.1.71: 2-oxoglutarate decarboxylase. 2-oxoglutarate + H(+) = succinate semialdehyde + CO2
- EC 4.1.1.72: branched-chain-2-oxoacid decarboxylase. (S)-3-methyl-2-oxopentanoate + H(+) = 2-methylbutanal + CO2
- EC 4.1.1.73: tartrate decarboxylase. (2R,3R)-tartrate + H(+) = (R)-glycerate + CO2
- EC 4.1.1.74: indolepyruvate decarboxylase. indole-3-pyruvate + H(+) = indole-3-acetaldehyde + CO2
- EC 4.1.1.75: 5-guanidino-2-oxopentanoate decarboxylase. 5-guanidino-2-oxopentanoate + H(+) = 4-guanidinobutanal + CO2
- EC 4.1.1.76: arylmalonate decarboxylase. 2-aryl-2-methylmalonate + H(+) = 2-arylpropionate + CO2
- EC 4.1.1.77: 2-oxo-3-hexenedioate decarboxylase. (3E)-2-oxohex-3-enedioate + H(+) = 2-oxopent-4-enoate + CO2
- EC 4.1.1.78: acetylenedicarboxylate decarboxylase. acetylenedicarboxylate + H2O + H(+) = pyruvate + CO2
- EC 4.1.1.79: sulfopyruvate decarboxylase. 3-sulfopyruvate + H(+) = sulfoacetaldehyde + CO2
- EC 4.1.1.80: 4-hydroxyphenylpyruvate decarboxylase. 3-(4-hydroxyphenyl)pyruvate + H(+) = (4-hydroxyphenyl)acetaldehyde + CO2
- EC 4.1.1.81: threonine-phosphate decarboxylase. O-phospho-L-threonine + H(+) = (R)-1-aminopropan-2-yl phosphate + CO2
- EC 4.1.1.82: phosphonopyruvate decarboxylase. 3-phosphonopyruvate + H(+) = phosphonoacetaldehyde + CO2
- EC 4.1.1.83: 4-hydroxyphenylacetate decarboxylase. 4-hydroxyphenylacetate + H(+) = 4-methylphenol + CO2
- EC 4.1.1.84: D-dopachrome decarboxylase. D-dopachrome + H(+) = 5,6-dihydroxyindole + CO2
- EC 4.1.1.85: 3-dehydro-L-gulonate-6-phosphate decarboxylase. 3-dehydro-L-gulonate 6-phosphate + H(+) = L-xylulose 5-phosphate + CO2
- EC 4.1.1.86: diaminobutyrate decarboxylase. L-2,4-diaminobutanoate + H(+) = propane-1,3-diamine + CO2
- EC 4.1.1.87: malonyl-[malonate decarboxylase] decarboxylase. malonyl-[ACP] + H(+) = acetyl-[ACP] + CO2
- EC 4.1.1.88: biotin-independent malonate decarboxylase. malonate + H(+) = acetate + CO2
- EC 4.1.1.89: Transferred entry: 7.2.4.4 (biotin-dependent malonate decarboxylase)
- EC 4.1.1.90: peptidyl-glutamate 4-carboxylase. 4-carboxy-L-glutamyl-[protein] + 2,3-epoxyphylloquinone + H2O + H(+) = phylloquinol + L-glutamyl-[protein] + CO2 + O2
- EC 4.1.1.91: salicylate decarboxylase. salicylate + H(+) = phenol + CO2
- EC 4.1.1.92: indole-3-carboxylate decarboxylase. indole-3-carboxylate + H(+) = indole + CO2
- EC 4.1.1.93: pyrrole-2-carboxylate decarboxylase. (1) pyrrole-2-carboxylate + H(+) = 1H-pyrrole + CO2. (2) pyrrole-2-carboxylate + H2O = 1H-pyrrole + hydrogencarbonate
- EC 4.1.1.94: ethylmalonyl-CoA decarboxylase. (2S)-ethylmalonyl-CoA + H(+) = butanoyl-CoA + CO2
- EC 4.1.1.95: L-glutamyl-[BtrI acyl-carrier protein] decarboxylase. gamma-L-glutamyl-[BtrI ACP] + H(+) = 4-aminobutanoyl-[BtrI ACP] + CO2
- EC 4.1.1.96: carboxynorspermidine decarboxylase. (1) carboxynorspermidine + H(+) = norspermidine + CO2. (2) carboxyspermidine + H(+) = spermidine + CO2
- EC 4.1.1.97: 2-oxo-4-hydroxy-4-carboxy-5-ureidoimidazoline decarboxylase. 5-hydroxy-2-oxo-4-ureido-2,5-dihydro-1H-imidazole-5-carboxylate + H(+) = (S)-allantoin + CO2
- EC 4.1.1.98: 4-hydroxy-3-polyprenylbenzoate decarboxylase. a 4-hydroxy-3-(all-trans-polyprenyl)benzoate + H(+) = a 2-(all-trans-polyprenyl)phenol + CO2
- EC 4.1.1.99: phosphomevalonate decarboxylase. (R)-5-phosphomevalonate + ATP = isopentenyl phosphate + ADP + CO2 + phosphate
- EC 4.1.1.100: prephenate decarboxylase. prephenate + H(+) = 3-[(4R)-4-hydroxycyclohexa-1,5-dien-1-yl]-2-oxopropanoate + CO2
- EC 4.1.1.101: malolactic enzyme. (S)-malate + H(+) = (S)-lactate + CO2
- EC 4.1.1.102: phenacrylate decarboxylase. (1) (E)-4-coumarate + H(+) = 4-vinylphenol + CO2. (2) (E)-cinnamate + H(+) = styrene + CO2. (3) (E)-ferulate + H(+) = 2-methoxy-4-vinylphenol + CO2
- EC 4.1.1.103: gamma-resorcylate decarboxylase. 2,6-dihydroxybenzoate + H(+) = resorcinol + CO2
- EC 4.1.1.104: 3-dehydro-4-phosphotetronate decarboxylase. (1) 3-dehydro-4-O-phospho-D-erythronate + H(+) = dihydroxyacetone phosphate + CO2. (2) 3-dehydro-4-O-phospho-L-erythronate + H(+) = dihydroxyacetone phosphate + CO2
- EC 4.1.1.105: L-tryptophan decarboxylase. L-tryptophan + H(+) = tryptamine + CO2
- EC 4.1.1.106: fatty acid photodecarboxylase. a long-chain fatty acid + hnu + H(+) = a long-chain alkane + CO2
- EC 4.1.1.107: 3,4-dihydroxyphenylacetaldehyde synthase. L-dopa + O2 + H2O + H(+) = 3,4-dihydroxyphenylacetaldehyde + H2O2 + NH4(+) + CO2
- EC 4.1.1.108: 4-hydroxyphenylacetaldehyde synthase. L-tyrosine + O2 + H2O + H(+) = (4-hydroxyphenyl)acetaldehyde + H2O2 + NH4(+) + CO2
- EC 4.1.1.109: phenylacetaldehyde synthase. L-phenylalanine + O2 + H2O + H(+) = 2-phenylacetaldehyde + H2O2 + NH4(+) + CO2
- EC 4.1.1.110: bisphosphomevalonate decarboxylase. (R)-3,5-bisphosphomevalonate + H(+) = isopentenyl phosphate + CO2 + phosphate
- EC 4.1.1.111: siroheme decarboxylase. siroheme + 2 H(+) = 12,18-didecarboxysiroheme + 2 CO2
- EC 4.1.1.112: oxaloacetate decarboxylase. oxaloacetate + H(+) = pyruvate + CO2
- EC 4.1.1.113: trans-aconitate decarboxylase. trans-aconitate + H(+) = itaconate + CO2
- EC 4.1.1.114: cis-3-alkyl-4-alkyloxetan-2-one decarboxylase. a cis-3-alkyl-4-alkyloxetan-2-one = a cis-alkene + CO2
- EC 4.1.1.115: indoleacetate decarboxylase. (indol-3-yl)acetate + H(+) = skatole + CO2
- EC 4.1.1.116: D-ornithine/D-lysine decarboxylase. (1) D-ornithine + H(+) = putrescine + CO2. (2) D-lysine + H(+) = cadaverine + CO2
- EC 4.1.1.117: 2-[(L-alanin-3-ylcarbamoyl)methyl]-2-hydroxybutanedioate decarboxylase. 2-[(L-alanin-3-ylcarbamoyl)methyl]-2-hydroxybutanedioate + H(+) = 2-[(2-aminoethylcarbamoyl)methyl]-2-hydroxybutanedioate + CO2
- EC 4.1.1.118: isophthalyl-CoA decarboxylase. isophthalyl-CoA + H(+) = benzoyl-CoA + CO2
- EC 4.1.1.119: phenylacetate decarboxylase. 2-phenylacetate + H(+) = toluene + CO2
- EC 4.1.1.120: 3-oxoisoapionate decarboxylase. 3-oxoisoapionate + H(+) = L-erythrulose + CO2
- EC 4.1.1.121: 3-oxoisoapionate-4-phosphate decarboxylase. 3-oxoisoapionate 4-phosphate + H(+) = L-erythrulose 1-phosphate + CO2
- EC 4.1.1.122: L-cysteate decarboxylase. L-cysteate + H(+) = taurine + CO2
- EC 4.1.1.123: phenyl-phosphate phosphatase/carboxylase. 4-hydroxybenzoate + phosphate + H(+) = phenyl phosphate + CO2 + H2O
- EC 4.1.1.124: malonyl-[acp] decarboxylase. malonyl-[ACP] + H(+) = acetyl-[ACP] + CO2
- EC 4.1.1.125: 4-carboxy-3-alkylbut-2-enoyl-[ACP] decarboxylase. a 4-carboxy-3-alkylbut-(2E)-enoyl-[ACP] + H(+) = a 3-alkylbut-(2E)-enoyl-[ACP] + CO2
- EC 4.1.1.126: anhydromevalonate phosphate decarboxylase. (2E)-3-methyl-5-phosphooxypent-2-enoate + H(+) = isopentenyl phosphate + CO2
- EC 4.1.1.127: carboxyaminopropylagmatine decarboxylase. N(1)-[(S)-3-amino-3-carboxypropyl]agmatine + H(+) = N(1)-(3-aminopropyl)agmatine + CO2
- EC 4.1.1.128: UDP-N-acetyl-alpha-D-glucosaminuronate decarboxylase. UDP-2-acetamido-2-deoxy-alpha-D-glucuronate + H(+) = UDP-N-acetyl-alpha-D-xylosamine + CO2
- EC 4.1.1.129: 1'-carboxy-chondrochloren decarboxylase. (1) 1'-carboxy-chondrochloren A + FAD + 2 H(+) = chondrochloren A + FADH2 + CO2. (2) 1'-carboxy-chondrochloren B + FAD + 2 H(+) = chondrochloren B + FADH2 + CO2
- EC 4.1.1.130: 4-hydroxy-3-methoxy-5-polyprenylbenzoate decarboxylase. a 4-hydroxy-3-methoxy-5-(all-trans-polyprenyl)benzoate + H(+) = a 2-methoxy-6-(all-trans-polyprenyl)phenol + CO2
- EC 4.1.1.131: atrochrysone synthase. (3R)-atrochrysone 2-carboxylate + H(+) = (3R)-atrochrysone + CO2
- EC 4.1.1.n1: Transferred entry: 4.1.1.97 (2-oxo-4-hydroxy-4-carboxy-5-ureidoimidazoline decarboxylase)
- EC 4.1.1.n2: Transferred entry: 4.1.1.94 (ethylmalonyl-CoA decarboxylase)
